# Sodium-independent sulfate anion transporter (gene SLC26A11, UniProt Q86WA9, HMDBP05240, locus 17q25.3); also called Solute carrier family 26 member 11

Organism: Homo sapiens
Location: Cell membrane; Multi-pass membrane protein
General function: Involved in secondary active sulfate transmembrane transporter activity
Specific function: Exhibits sodium-independent sulfate anion transporter activity that may cooperate with SLC26A2 to mediate DIDS-sensitive sulfate uptake into high endothelial venules endothelial cells (HEVEC).
Domains: STAS (PF01740), Sulfate_transp (PF00916)

## Associated metabolites
Sodium; Sulfate

## Gene Ontology
Biological process: sulfate transport
Cellular component: integral to membrane; endoplasmic reticulum; plasma membrane; lysosomal membrane; Golgi apparatus
Component: integral to membrane; intrinsic to membrane; membrane part; membrane; cell part
Function: substrate-specific transmembrane transporter activity; secondary active sulfate transmembrane transporter activity; sulfate transmembrane transporter activity; inorganic anion transmembrane transporter activity; anion transmembrane transporter activity; ion transmembrane transporter activity; transporter activity; transmembrane transporter activity
Molecular function: anion transmembrane transporter activity; anion:anion antiporter activity; secondary active sulfate transmembrane transporter activity
Process: establishment of localization; transport; ion transport; anion transport; inorganic anion transport; sulfate transport; transmembrane transport

## References
PMID 15489334, PMID 16303743, PMID 11087667, PMID 12626430